Candidate Homo sapiens genes, from OCR of the figure and alias matching: FGFR1, PTPN11, NF1, BRAF, MTOR, CDKN2A, TP53

Caption: LGGs arise from mutations in genes whose protein products regulate RAS pathway signaling. In this manner, mutations in genes encoding receptor tyrosine kinases (RTK), which transduce extracellular signals, as well as the downstream effectors PTPN11, RAS, BRAF/RAF, and lead to hyperactivation of mitogenic signaling downstream through the MAP kinase and PI3-kinase pathways. In addition, mutational inactivation of the neurofibromatosis type 1 (NF1) tumor suppressor gene results in increased RAS activity. MEK and AKT can shorten G1 transition through mammalian target of rapamycin (mTOR)-dependent and -independent signaling. The presence of stromal growth factors and chemokines in the tumor microenvironment transduce signals through tumor cell receptors and further enhance glioma growth in a paracrine fashion. Reported mutations are denoted in green.
Paper: Pediatric Gliomas as Neurodevelopmental Disorders. Suzanne J. Baker, et al. Glia. ;64(6):879-895. PMC4833573, F2
Pathway figure: Pediatric Gliomas as Neurodevelopmental Disorders
